A compound

Reactions:
Littorine + [Reduced NADPH---hemoprotein reductase] + Oxygen <=> this compound + [Oxidized NADPH---hemoprotein reductase] + H2O (R13503, EC 1.14.14.195)
this compound <=> Hyoscyamine aldehyde + H2O (R13504, EC 1.14.14.195)

Name of this compound: 3-Hydroxylittorine
KEGG compound C23043
